Subunit: OSBPL9
Organism: Homo sapiens

Complexes listed under this subunit:
OSBPL9-OSBPL10 oxysterol-binding protein-related complex: OSBPL9, OSBPL10 [ComplexPortal; PMID 36071159, 14755292, 36853333]
OSBPL9-OSBPL11 oxysterol-binding protein-related complex: OSBPL9, OSBPL11 [ComplexPortal, hu.MAP3; PMID 36071159, 14755292, 20599956]